General-Protein-Substrates (cpd27149) in ModelSEED biochemistry

formula C4H5N2O3R4, charge 1; SMILES *[NH2+][C@@H](*)C(=O)N[C@@H](*)C(=O)O*

Synonyms: a protein

MetaCyc General-Protein-Substrates

Formed in:
- H2O + Palmitoyl-proteins <=> Palmitate + General-Protein-Substrates (rxn17812, EC 3.1.2.22)
- H2O + General-Phos-Protein-Substrates <=> Phosphate + General-Protein-Substrates (rxn17849, EC 3.1.3.16)
- General-Protein-Substrates [inside] <=> General-Protein-Substrates [outside] (rxn40744)
- H2O [inside] + ATP [inside] + General-Protein-Substrates [inside] => ADP [inside] + Phosphate [inside] + H+ [inside] + General-Protein-Substrates [outside] (rxn41991, EC 3.6.4.7, 7.4.2.c)
- H2O + ATP + Caseins <=> ADP + Phosphate + H+ + General-Protein-Substrates (rxn44404, EC 5.6.1.a, 5.6.1.b)
Consumed in:
- CPD-171 + General-Protein-Substrates <=> DOLICHOLP + O-D-MANNOSYL-PROTEIN (rxn17495, EC 2.4.1.109)
- ADPglucose + General-Protein-Substrates <=> ADP + CPD-8540 (rxn17498, EC 2.4.1.113)
- General-Protein-Substrates + CPD-175 <=> D-Xylosylprotein + DOLICHOLP (rxn17623, EC 2.4.2.33)
- ATP + General-Protein-Substrates <=> ADP + General-Phos-Protein-Substrates (rxn17682, EC 2.7.11.1, 2.7.11.13)
- H2O + General-Protein-Substrates <=> Amino-Acids-20 + Peptides (rxn18028, EC 3.4.11.-)
- General-Protein-Substrates <=> 2 Peptides (rxn18029, EC 3.4.21.102, 3.4.21.65)
- H2O + General-Protein-Substrates <=> DIPEPTIDES + Peptides (rxn18052, EC 3.4.14.11)
- General-Protein-Substrates <=> Peptides (rxn18134, EC 3.4.24.63)
- H2O + General-Protein-Substrates <=> Peptides (rxn18148, EC 3.4.24.55)
- H2O + General-Protein-Substrates <=> 2 Peptides (rxn18158, EC 3.4.24.-, 3.4.24.76)
- ATP + Carboxylates + General-Protein-Substrates <=> PPi + AMP + Acyl-protein-thioesters (rxn18998, EC 6.2.1.19)
- Charged-ARG-tRNAs + General-Protein-Substrates <=> ARG-tRNAs + Protein-L-Arginines (rxn19183, EC 2.3.2.8)
- Charged-LEU-tRNAs + General-Protein-Substrates <=> L-leucyl-protein + tRNA-Holder (rxn20030, EC 2.3.2.6)
- H2O + ATP + General-Protein-Substrates <=> ADP + Phosphate + 2 Peptides (rxn21426, EC 3.4.25.2)
- General-Protein-Substrates <=> L-Arginine + Peptides (rxn26044, EC 3.4.11.-)
- S-Adenosyl-L-methionine + General-Protein-Substrates <=> General-Methyl-Protein-Substrates (rxn26136, EC 2.1.1.-)
- S-Adenosyl-L-methionine + General-Protein-Substrates <=> S-Adenosyl-homocysteine + Protein-methylthio-L-aspartates (rxn26378)
- Octanoyl-ACP + General-Protein-Substrates + OCTANOYL-ACP <=> ACP + Protein-N-6-octanoyl-lysines (rxn27507, EC 2.3.1.181)
- General-Protein-Substrates + UDP-GLUCOSE <=> UDP + CPD-8540 (rxn27512, EC 2.4.1.112)
- H2O + General-Protein-Substrates <=> H+ + 2 Peptides-holder (rxn40535, EC 3.4.21.10, 3.4.21.100)
- Charged-ARG-tRNAs + General-Protein-Substrates <=> ARG-tRNAs + Protein-N-terminal-L-Arginine (rxn40949, EC 2.3.2.8)
- H2O + ATP + General-Protein-Substrates <=> ADP + Phosphate + 2 Peptides-holder (rxn41408, EC 3.4.25.2)
- H2O + ATP + General-Protein-Substrates <=> ADP + Phosphate + H+ + Caseins (rxn45423, EC 5.6.1.i)
- 2 H2O + ATP + General-Protein-Substrates <=> ADP + Phosphate + 2 H+ + 2 Peptides-holder (rxn57044)